fatty acid omega-hydroxylase
KEGG ortholog K20769
Symbol: CYP94A5
EC: 1.14.-.-

## Reactions catalysed
9,10-Epoxystearate + NADPH + Oxygen + H+ <=> 9,10-Epoxy-18-hydroxystearate + NADP+ + H2O (R09453)

## Pathways
Cutin, suberine and wax biosynthesis (map00073)

## Functional classification
KEGG Orthology (KO) > Brite Hierarchies > Protein families: metabolism > Cytochrome P450
Cytochrome P450 > Cytochrome P450, plant type > CYP94 family

## References
Le Bouquin R et al. CYP94A5, a new cytochrome P450 from Nicotiana tabacum is able to catalyze the oxidation of fatty acids to the omega-alcohol and to the corresponding diacid. Eur J Biochem 268:3083-90 (2001) doi:10.1046/j.1432-1327.2001.02207.x
